Ela1p/Elc1p complex
Organism: Saccharomyces cerevisiae S288C
Source: CYC2008 curated catalogue

Subunits:
1. ELA1
2. ELC1

Method: Reconstituted Complex
References: PMID 10430890